Curated chemical-gene interactions, Comparative Toxicogenomics Database
Organism: Homo sapiens

The compound results in decreased activity of protein:
- ACHE, BCHE (PMID 18582854)

The compound results in increased activity of protein:
- ADRB2 (PMID 34601065)

Effects on cell and tissue processes:
- [the compound results in increased activity of ADRB2 protein] which results in increased positive regulation of CREB transcription factor activity, in HEK293 Cells (PMID 34601065)

Compound: bambuterol (MeSH C047766)
